MNXR181204: alcohol dehydrogenase [NAD(P)+]

Reaction: H(+) + NADPH + Phellandral = NADP(+) + (+)-thujan-3-ol
Mass and charge balanced.
EC numbers: 1.1.1.71 (alcohol dehydrogenase [NAD(P)(+)])

The same reaction in each source database:
- ModelSEED rxn35868 (alcohol dehydrogenase [NAD(P)+]; ALCOHOL-DEHYDROGENASE-NADP+-RXN.c.metaexp.CPD-12467_CPD-13995_NADP_NADPH; alcohol dehydrogenase [NAD(P)]; alcohol:NAD(P)+ oxidoreductase; aldehyde reductase (NADPH/NADH); retinal reductase): NADP + (+)-Thujan-3-ol = NADPH + H+ + 4-isopropylcyclohexenecarbaldehyde
